Operon: dgkB to rlmCD operon
Species: Bacillus subtilis 168
Database: SubtiWiki

Genes in order:
1. dgkB (BSU_06720): diacylglycerol kinase
2. rlmCD (BSU_06730): rRNA methyltransferase
